Organism: Vibrionales
Source: RegPrecise 3
Regulator type: Transcription factor
Genomes: Photobacterium profundum SS9 (2 genes); Vibrio angustum S14 (2 genes); Vibrio shilonii AK1 (2 genes)
Most common sites: GATTGTCAT-(1)-GTGACAATA, TATTGTCAC-(1)-ATGACAATC, AATTGTATC-(0)-GGTACAATT, AATTGTACC-(0)-GATACAATT, AATTGTGTC-(0)-GATACAATT, AATTGTATC-(0)-GACACAATT

Regulated gene orthologs, most conserved first:
- PF01810 (Transporter, LysE family): 3 of 3 genomes (PBPRA0299, VAS14_21247, VSAK1_09278)
- VSAK1_09283 (Transcriptional regulator, GntR family): 3 of 3 genomes (PBPRA0298, VAS14_21252, VSAK1_09283)

Regulog: VSAK1_09283 - Vibrionales
Biological process: Metabolite transport
Regulator family: GntR/MocR
